Organism: Staphylococcus aureus (strain Newman)

Sub-pathway: heme A from heme O
Step 1 of 1: Heme A synthase, gene ctaA (NWMN_0980), UniProt A6QFX0, EC 1.17.99.9
  Fe(II)-heme o + 2 A + H2O => Fe(II)-heme a + 2 AH2 [RHEA:63388]
  Cofactors: heme b
  Location: Cell membrane; Multi-pass membrane protein
  Function: Catalyzes the conversion of heme O to heme A by two successive hydroxylations of the methyl group at C8. The first hydroxylation forms heme I, the second hydroxylation results in an unstable dihydroxymethyl group, which spontaneously dehydrates, resulting in the formyl group of heme A.
  Evidence for the pathway: by sequence model

Pathway: heme A biosynthesis (porphyrin-containing compound metabolism) in Staphylococcus aureus (strain Newman).
